Reaction: Tryptophanyl-Glutamyl-Leucine (MNXM744930) [side 1] = Tryptophanyl-Glutamyl-Leucine (MNXM744930) [side 2]
Mass and charge balanced. Transport between compartments.
Compounds:
- Tryptophanyl-Glutamyl-Leucine (MNXM744930; biggM:trpgluleu), C22H29N4O6, charge -1, SMILES CC(C)C[C@@H](NC(=O)[C@H](CCC(=O)[O-])NC(=O)[C@H](N)CC1=CNC2=C1C=CC=C2)C(=O)O

The same reaction in each source database:
- BiGG: Tryptophanyl-Glutamyl-Leucine [model boundary] = Tryptophanyl-Glutamyl-Leucine [extracellular]

Names: Exchange of TrpGluLeu

Source identifiers: BiGG EX_trpgluleu_e
MetaNetX MNXR157169
